00061 - Fatty acid biosynthesis in Parageobacillus thermoglucosidasius (part 1 of 2)
Subsystem of Parageobacillus thermoglucosidasius NCIMB 11955 genome-scale model (BioModels BIOMD0000001084), a genome-scale metabolic model of Parageobacillus thermoglucosidasius. It holds 169 reactions and 10 genes.

reaction | equation | compartment | EC | gene rule | PMID
ACCOAC: acetyl-CoA:carbon-dioxide ligase (ADP-forming) | ATP + Acetyl-CoA + HCO3- → Malonyl-CoA + ADP + Orthophosphate | cytosol | 6.4.1.2 | RTMO00015 or RTMO02432 or RTMO02431 | -
MCOATA: Malonyl-CoA:[acyl-carrier-protein] S-malonyltransferase | Acyl-carrier + Malonyl-CoA ⇌ CoA + Malonyl-[acyl-carrier + H+ | cytosol | 2.3.1.85, 2.3.1.86, 2.3.1.0, 2.3.1.39, 2.3.1.- | RTMO12345 | -
KAS14: Acyl-[acyl-carrier-protein]:malonyl-[acyl-carrier-protein] C-acyltransferase (decarboxylating) | Malonyl-[acyl-carrier + H+ + Acetyl-[acyl-carrier → Acetoacetyl-[acp] + Acyl-carrier + CO2 | cytosol | 2.3.1.180, 2.3.1.85, 2.3.1.86, 2.3.1.179, 2.3.1.-, 2.3.1.41 | RTMO12345 | -
ACOATA: acetyl-CoA:[acyl-carrier-protein] S-acetyltransferase | Acyl-carrier + Acetyl-CoA ⇌ CoA + Acetyl-[acyl-carrier | cytosol | 2.3.1.180, 2.3.1.85, 2.3.1.86, 2.3.1.179, 2.3.1.-, 2.3.1.38, 2.3.1.41 | RTMO02786 or RTMO02784 | -
3OAR40_1: 3-oxoacyl-[acyl-carrier-protein] reductase (n-C4:0) | Acetoacetyl-[acp] + NADPH + H+ → NADP+ + (3R)-3-Hydroxybutanoyl-[acyl-carrier | cytosol | 1.1.1.100 | RTMO06146 | -
3HAD40_1: (3R)-3-Hydroxybutanoyl-[acyl-carrier-protein] hydro-lyase | (3R)-3-Hydroxybutanoyl-[acyl-carrier → But-2-enoyl-[acyl-carrier + H2O | cytosol | 2.3.1.85, 2.3.1.86, 2.3.1.-, 4.2.1.59 | RTMO12345 | -
EAR40x: butyryl-[acp]:NAD+ trans-2-oxidoreductase | But-2-enoyl-[acyl-carrier + NADH + H+ → Butyryl-[acp] + NAD+ | cytosol | 1.3.1.9, 2.3.1.- | RTMO12345 | -
3OAS60: butyryl-[acyl-carrier protein]:malonyl-[acyl-carrier-protein] C-acyltransferase (decarboxylating) | Butyryl-[acp] + Malonyl-[acyl-carrier + H+ → 3-Oxohexanoyl-[acp] + Acyl-carrier + CO2 | cytosol | 2.3.1.41, 2.3.1.85, 2.3.1.86, 2.3.1.179, 2.3.1.- | RTMO12345 | -
3OAR60: (3R)-3-Hydroxyhexanoyl-[acyl-carrier-protein]:NADP+ oxidoreductase | 3-Hydroxyhexanoyl-[acp] + NADP+ ⇌ 3-Oxohexanoyl-[acp] + NADPH + H+ | cytosol | 2.3.1.86, 2.3.1.-, 2.3.1.85, 1.1.1.100 | RTMO12345 | -
EAR40y: Enoyl-[acyl-carrier-protein] reductase (NADPH) (n-C4:0) | But-2-enoyl-[acyl-carrier + NADPH + H+ → Butyryl-[acp] + NADP+ | cytosol | 2.3.1.86 | RTMO12345 | -
3OAS80: hexanoyl-[acyl-carrier protein]:malonyl-[acyl-carrier-protein] C-acyltransferase (decarboxylating) | Hexanoyl-ACP (n-C6:0ACP) + Malonyl-[acyl-carrier + H+ → 3-Oxooctanoyl-[acp] + Acyl-carrier + CO2 | cytosol | 2.3.1.41, 2.3.1.85, 2.3.1.86, 2.3.1.179, 2.3.1.- | RTMO12345 | -
3OAR80: (3R)-3-Hydroxyoctanoyl-[acyl-carrier-protein]:NADP+ oxidoreductase | (3R)-3-Hydroxyoctanoyl-[acyl-carrier + NADP+ ⇌ 3-Oxooctanoyl-[acp] + NADPH + H+ | cytosol | 2.3.1.86, 2.3.1.-, 2.3.1.85, 1.1.1.100 | RTMO12345 | -
3OAS100: Octanoyl-[acyl-carrier protein]:malonyl-[acyl-carrier-protein] C-acyltransferase (decarboxylating) | Octanoyl-[acp] + Malonyl-[acyl-carrier + H+ → 3-Oxodecanoyl-[acp] + Acyl-carrier + CO2 | cytosol | 2.3.1.41, 2.3.1.85, 2.3.1.86, 2.3.1.179, 2.3.1.- | RTMO12345 | -
3OAR100: (3R)-3-Hydroxydecanoyl-[acyl-carrier-protein]:NADP+ oxidoreductase | (3R)-3-Hydroxydecanoyl-[acyl-carrier + NADP+ ⇌ 3-Oxodecanoyl-[acp] + NADPH + H+ | cytosol | 2.3.1.86, 2.3.1.-, 2.3.1.85, 1.1.1.100 | RTMO12345 | -
3OAS120: Decanoyl-[acyl-carrier protein]:malonyl-[acyl-carrier-protein] C-acyltransferase (decarboxylating) | Decanoyl-[acp] + Malonyl-[acyl-carrier + H+ → 3-Oxododecanoyl-[acp] + Acyl-carrier + CO2 | cytosol | 2.3.1.41, 2.3.1.85, 2.3.1.86, 2.3.1.179, 2.3.1.- | RTMO12345 | -
3OAR120: (3R)-3-Hydroxydodecanoyl-[acyl-carrier-protein]:NADP+ oxidoreductase | (R)-3-Hydroxydodecanoyl-[acp] + NADP+ ⇌ 3-Oxododecanoyl-[acp] + NADPH + H+ | cytosol | 2.3.1.86, 2.3.1.-, 2.3.1.85, 1.1.1.100 | RTMO12345 | -
3OAS140: dodecanoyl-[acyl-carrier-protein]:malonyl-[acyl-carrier-protein] C-acyltransferase (decarboxylating) | Dodecanoyl-[acyl-carrier + Malonyl-[acyl-carrier + H+ → Acyl-carrier + 5-Hydroxy-2,4-dioxopentanoate + CO2 | cytosol | 2.3.1.41, 2.3.1.85, 2.3.1.86, 2.3.1.179, 2.3.1.- | RTMO12345 | -
3OAR140: (3R)-3-Hydroxytetradecanoyl-[acyl-carrier-protein]:NADP+ oxidoreductase | (3R)-3-Hydroxytetradecanoyl-[acyl-carrier + NADP+ ⇌ 5-Hydroxy-2,4-dioxopentanoate + NADPH + H+ | cytosol | 2.3.1.86, 2.3.1.-, 2.3.1.85, 1.1.1.100 | RTMO12345 | -
3OAS160: Tetradecanoyl-[acyl-carrier protein]:malonyl-[acyl-carrier-protein] C-acyltransferase (decarboxylating) | Tetradecanoyl-[acp] + Malonyl-[acyl-carrier + H+ → 3-Oxohexadecanoyl-[acp] + Acyl-carrier + CO2 | cytosol | 2.3.1.41, 2.3.1.85, 2.3.1.86, 2.3.1.179, 2.3.1.- | RTMO12345 | -
3OAR160: (3R)-3-Hydroxypalmitoyl-[acyl-carrier-protein]:NADP+ oxidoreductase | (3R)-3-Hydroxypalmitoyl-[acyl-carrier + NADP+ ⇌ 3-Oxohexadecanoyl-[acp] + NADPH + H+ | cytosol | 2.3.1.86, 2.3.1.-, 2.3.1.85, 1.1.1.100 | RTMO12345 | -
3OAS180: beta-ketoacyl-[acyl-carrier-protein] synthase I | Hexadecanoyl-[acp] + Malonyl-[acyl-carrier + H+ → 3-Oxostearoyl-[acp] + Acyl-carrier + CO2 | cytosol | 2.3.1.41, 2.3.1.179, 2.3.1.199, 2.3.1.- | RTMO12345 | -
3OAR180: L-xylulose reductase | 3-Oxostearoyl-[acp] + NADPH + H+ ⇌ 3-Hydroxyoctadecanoyl-[acp] + NADP+ | cytosol | 1.1.1.100, 2.3.1.- | RTMO12345 | -
3HAD180: 3-hydroxyacyl-[acyl-carrier-protein] dehydratase (n-C18:0) | 3-Hydroxyoctadecanoyl-[acp] → (2E)-Octadecenoyl-[acp] + H2O | cytosol | 4.2.1.61, 4.2.1.-, 2.3.1.- | RTMO12345 | -
EAR180x: octadecanoyl-[acp]:NAD+ trans-2-oxidoreductase | (2E)-Octadecenoyl-[acp] + NADH + H+ → Octadecanoyl-[acyl-carrier protein] + NAD+ | cytosol | 1.3.1.9, 1.3.1.-, 2.3.1.- | RTMO12345 | -
EAR180y: Enoyl-[acyl-carrier-protein] reductase (NADPH) (n-C18:0) | (2E)-Octadecenoyl-[acp] + NADPH + H+ → Octadecanoyl-[acyl-carrier protein] + NADP+ | cytosol | 1.3.1.10 | RTMO12345 | -
KAS15: Beta-ketoacyl-ACP synthase (2) | Acetyl-CoA + Malonyl-[acyl-carrier + H+ → Acetoacetyl-[acp] + CoA + CO2 | cytosol | 2.3.1.180 | RTMO06147 | -
3OAS50: 3-oxopentanoyl-[acyl-carrier-protein] synthase (n-C5:0) | Malonyl-[acyl-carrier + H+ + Propionyl-ACP → Acyl-carrier + CO2 + 3-oxopentanoyl-ACP | cytosol | - | RTMO12345 | -
3OAR50: 3-oxoacyl-[acyl-carrier-protein] reductase (n-C5:0) | NADPH + H+ + 3-oxopentanoyl-ACP → NADP+ + 3-Hydroxypentanoyl-[acp] | cytosol | - | RTMO12345 | -
3HAD50: 3-hydroxyacyl-[acyl-carrier-protein] dehydratase (n-C5:0) | 3-Hydroxypentanoyl-[acp] → H2O + Trans-Pent-2-enoyl-[acyl-carrier protein] | cytosol | - | RTMO12345 | -
EAR50x: pentanoyl-[acp]:NAD+ trans-2-oxidoreductase | NADH + H+ + Trans-Pent-2-enoyl-[acyl-carrier protein] → NAD+ + pentanoyl-ACP(n-C5:0ACP) | cytosol | - | RTMO12345 | -
3OAS70: 3-oxoheptanoyl-[acyl-carrier-protein] synthase (n-C7:0) | Malonyl-[acyl-carrier + H+ + pentanoyl-ACP(n-C5:0ACP) → Acyl-carrier + CO2 + 3-oxoheptanoyl-ACP | cytosol | - | RTMO12345 | -
3OAR70: 3-oxoacyl-[acyl-carrier-protein] reductase (n-C7:0) | NADPH + H+ + 3-oxoheptanoyl-ACP → NADP+ + 3-Hydroxyheptanoyl-[acp] | cytosol | - | RTMO12345 | -
3HAD70: 3-hydroxyacyl-[acyl-carrier-protein] dehydratase (n-C7:0) | 3-Hydroxyheptanoyl-[acp] → H2O + Trans-Hept-2-enoyl-[acyl-carrier protein] | cytosol | - | RTMO12345 | -
EAR70x: heptanoyl-[acp]:NAD+ trans-2-oxidoreductase | NADH + H+ + Trans-Hept-2-enoyl-[acyl-carrier protein] → NAD+ + heptanoyl-ACP(n-C7:0ACP) | cytosol | - | RTMO12345 | -
3OAS90: 3-oxononanoyl-[acyl-carrier-protein] synthase (n-C9:0) | Malonyl-[acyl-carrier + H+ + heptanoyl-ACP(n-C7:0ACP) → Acyl-carrier + CO2 + 3-oxononanoyl-ACP | cytosol | - | RTMO12345 | -
3OAR90: 3-oxoacyl-[acyl-carrier-protein] reductase (n-C9:0) | NADPH + H+ + 3-oxononanoyl-ACP → NADP+ + 3-Hydroxynonanoyl-[acp] | cytosol | - | RTMO12345 | -
3HAD90: 3-hydroxyacyl-[acyl-carrier-protein] dehydratase (n-C9:0) | 3-Hydroxynonanoyl-[acp] → H2O + Trans-Non-2-enoyl-[acyl-carrier protein] | cytosol | - | RTMO12345 | -
EAR90x: nonanoyl-[acp]:NAD+ trans-2-oxidoreductase | NADH + H+ + Trans-Non-2-enoyl-[acyl-carrier protein] → NAD+ + nonanoyl-ACP(n-C9:0ACP) | cytosol | - | RTMO12345 | -
3OAS110: 3-oxoundecanoyl-[acyl-carrier-protein] synthase (n-C11:0) | Malonyl-[acyl-carrier + H+ + nonanoyl-ACP(n-C9:0ACP) → Acyl-carrier + CO2 + 3-oxoundecanoyl-ACP | cytosol | - | RTMO12345 | -
3OAR110: 3-oxoacyl-[acyl-carrier-protein] reductase (n-C11:0) | NADPH + H+ + 3-oxoundecanoyl-ACP → NADP+ + 3-Hydroxyundecanoyl-[acp] | cytosol | - | RTMO12345 | -
3HAD110: 3-hydroxyacyl-[acyl-carrier-protein] dehydratase (n-C11:0) | 3-Hydroxyundecanoyl-[acp] → H2O + Trans-Undec-2-enoyl-[acyl-carrier protein] | cytosol | - | RTMO12345 | -
EAR110x: Undecanoyl-[acp]:NAD+ trans-2-oxidoreductase | NADH + H+ + Trans-Undec-2-enoyl-[acyl-carrier protein] → NAD+ + Undecanoyl-ACP(n-C11:0ACP) | cytosol | - | RTMO12345 | -
3OAS130: 3-oxotridecanoyl-[acyl-carrier-protein] synthase (n-C13:0) | Malonyl-[acyl-carrier + H+ + Undecanoyl-ACP(n-C11:0ACP) → Acyl-carrier + CO2 + 3-oxotridecanoyl-ACP | cytosol | - | RTMO12345 | -
3OAR130: 3-oxoacyl-[acyl-carrier-protein] reductase (n-C13:0) | NADPH + H+ + 3-oxotridecanoyl-ACP → NADP+ + 3-Hydroxytridecanoyl-[acp] | cytosol | - | RTMO12345 | -
3HAD130: 3-hydroxyacyl-[acyl-carrier-protein] dehydratase (n-C13:0) | 3-Hydroxytridecanoyl-[acp] → H2O + Trans-Tridec-2-enoyl-[acyl-carrier protein] | cytosol | - | RTMO12345 | -
EAR130x: Tridecanoyl-[acp]:NAD+ trans-2-oxidoreductase | NADH + H+ + Trans-Tridec-2-enoyl-[acyl-carrier protein] → NAD+ + Tridecanoyl-ACP(n-C13:0ACP) | cytosol | - | RTMO12345 | -
3OAS150: 3-oxopentadecanoyl-[acyl-carrier-protein] synthase (n-C15:0) | Malonyl-[acyl-carrier + H+ + Tridecanoyl-ACP(n-C13:0ACP) → Acyl-carrier + CO2 + 3-oxopentadecanoyl-ACP | cytosol | - | RTMO12345 | -
3OAR150: 3-oxoacyl-[acyl-carrier-protein] reductase (n-C15:0) | NADPH + H+ + 3-oxopentadecanoyl-ACP → NADP+ + 3-Hydroxypentadecanoyl-[acp] | cytosol | - | RTMO12345 | -
3HAD150: 3-hydroxyacyl-[acyl-carrier-protein] dehydratase (n-C15:0) | 3-Hydroxypentadecanoyl-[acp] → H2O + Trans-Pentadec-2-enoyl-[acyl-carrier protein] | cytosol | - | RTMO12345 | -
EAR150x: Pentadecanoyl-[acp]:NAD+ trans-2-oxidoreductase | NADH + H+ + Trans-Pentadec-2-enoyl-[acyl-carrier protein] → NAD+ + Pentadecanoyl-ACP(n-C15:0ACP) | cytosol | - | RTMO12345 | -
3OAS170: 3-oxoheptadecanoyl-[acyl-carrier-protein] synthase (n-C17:0) | Malonyl-[acyl-carrier + H+ + Pentadecanoyl-ACP(n-C15:0ACP) → Acyl-carrier + CO2 + 3-oxoheptadecnoyl-ACP | cytosol | - | RTMO12345 | -
3OAR170: 3-oxoacyl-[acyl-carrier-protein] reductase (n-C17:0) | NADPH + H+ + 3-oxoheptadecnoyl-ACP → NADP+ + 3-Hydroxyheptadecanoyl-[acp] | cytosol | - | RTMO12345 | -
3HAD170: 3-hydroxyacyl-[acyl-carrier-protein] dehydratase (n-C17:0) | 3-Hydroxyheptadecanoyl-[acp] → H2O + Trans-Heptadec-2-enoyl-[acyl-carrier protein] | cytosol | - | RTMO12345 | -
EAR170x: Heptadecanoyl-[acp]:NAD+ trans-2-oxidoreductase | NADH + H+ + Trans-Heptadec-2-enoyl-[acyl-carrier protein] → NAD+ + Heptadecanoyl-ACP(n-C17:0ACP) | cytosol | - | RTMO12345 | -
EAR170y: Heptadecanoyl-[acp]:NADP+ trans-2-oxidoreductase | NADPH + H+ + Trans-Heptadec-2-enoyl-[acyl-carrier protein] → NADP+ + Heptadecanoyl-ACP(n-C17:0ACP) | cytosol | - | RTMO12345 | -
EAR150y: Pentadecanoyl-[acp]:NADP+ trans-2-oxidoreductase | NADPH + H+ + Trans-Pentadec-2-enoyl-[acyl-carrier protein] → NADP+ + Pentadecanoyl-ACP(n-C15:0ACP) | cytosol | - | RTMO12345 | -
EAR130y: Tridecanoyl-[acp]:NADP+ trans-2-oxidoreductase | NADPH + H+ + Trans-Tridec-2-enoyl-[acyl-carrier protein] → NADP+ + Tridecanoyl-ACP(n-C13:0ACP) | cytosol | - | RTMO12345 | -
EAR110y: Undecanoyl-[acp]:NADP+ trans-2-oxidoreductase | NADPH + H+ + Trans-Undec-2-enoyl-[acyl-carrier protein] → NADP+ + Undecanoyl-ACP(n-C11:0ACP) | cytosol | - | RTMO12345 | -
EAR90y: nonanoyl-[acp]:NADP+ trans-2-oxidoreductase | NADPH + H+ + Trans-Non-2-enoyl-[acyl-carrier protein] → NADP+ + nonanoyl-ACP(n-C9:0ACP) | cytosol | - | RTMO12345 | -
EAR70y: heptanoyl-[acp]:NADP+ trans-2-oxidoreductase | NADPH + H+ + Trans-Hept-2-enoyl-[acyl-carrier protein] → NADP+ + heptanoyl-ACP(n-C7:0ACP) | cytosol | - | RTMO12345 | -
EAR50y: pentanoyl-[acp]:NADp+ trans-2-oxidoreductase | NADPH + H+ + Trans-Pent-2-enoyl-[acyl-carrier protein] → NADP+ + pentanoyl-ACP(n-C5:0ACP) | cytosol | - | RTMO12345 | -
3OMAS70: 3-oxo2methylhexanoyl-[acyl-carrier-protein] synthase (anteiso-C7:0) | Malonyl-[acyl-carrier + H+ + 2-methylbutanoyl-ACP → Acyl-carrier + CO2 + 3-oxo2methylhexanoyl-ACP | cytosol | - | RTMO12345 | -
3OMAR70: 3-oxo-methyl-acyl-[acyl-carrier-protein] reductase (anteiso-C7:0) | NADPH + H+ + 3-oxo2methylhexanoyl-ACP → NADP+ + 3-Hydroxy-2-methylhexanoyl-[acp] | cytosol | - | RTMO12345 | -
3HMAD70: 3-hydroxy-methylacyl-[acyl-carrier-protein] dehydratase (anteiso-C7:0) | 3-Hydroxy-2-methylhexanoyl-[acp] → H2O + Trans-2-methylhex-2-enoyl-[acyl-carrier protein] | cytosol | - | RTMO12345 | -
EMAR70x: 2-Methyl-Hexanoyl-[acp]:NAD+ trans-2-oxidoreductase | NADH + H+ + Trans-2-methylhex-2-enoyl-[acyl-carrier protein] → NAD+ + 2methyl-hexanoyl-ACP(anteiso-C7:0ACP) | cytosol | - | RTMO12345 | -
3OMAS90: 3-oxo2methyloctanoyl-[acyl-carrier-protein] synthase (anteiso-C9:0) | Malonyl-[acyl-carrier + H+ + 2methyl-hexanoyl-ACP(anteiso-C7:0ACP) → Acyl-carrier + CO2 + 3-oxo2methyloctanoyl-ACP | cytosol | - | RTMO12345 | -
3OMAR90: 3-oxo-methyl-acyl-[acyl-carrier-protein] reductase (anteiso-C9:0) | NADPH + H+ + 3-oxo2methyloctanoyl-ACP → NADP+ + 3-Hydroxy-2-methyloctanoyl-[acp] | cytosol | - | RTMO12345 | -
3HMAD90: 3-hydroxy-methylacyl-[acyl-carrier-protein] dehydratase (anteiso-C9:0) | 3-Hydroxy-2-methyloctanoyl-[acp] → H2O + Trans-2-methyloct-2-enoyl-[acyl-carrier protein] | cytosol | - | RTMO12345 | -
EMAR90x: 2-Methyl-Octanoyl-[acp]:NAD+ trans-2-oxidoreductase | NADH + H+ + Trans-2-methyloct-2-enoyl-[acyl-carrier protein] → NAD+ + 2methyl-octanoyl-ACP(anteiso-C9:0ACP) | cytosol | - | RTMO12345 | -
3OMAS110: 3-oxo2methyldecanoyl-[acyl-carrier-protein] synthase (anteiso-C11:0) | Malonyl-[acyl-carrier + H+ + 2methyl-octanoyl-ACP(anteiso-C9:0ACP) → Acyl-carrier + CO2 + 3-oxo2methyldecanoyl-ACP | cytosol | - | RTMO12345 | -
3OMAR110: 3-oxo-methyl-acyl-[acyl-carrier-protein] reductase (anteiso-C11:0) | NADPH + H+ + 3-oxo2methyldecanoyl-ACP → NADP+ + 3-Hydroxy-2-methyldecanoyl-[acp] | cytosol | - | RTMO12345 | -
3HMAD110: 3-hydroxy-methylacyl-[acyl-carrier-protein] dehydratase (anteiso-C11:0) | 3-Hydroxy-2-methyldecanoyl-[acp] → H2O + Trans-2-methyldec-2-enoyl-[acyl-carrier protein] | cytosol | - | RTMO12345 | -
EMAR110x: 2-Methyl-Decanoyl-[acp]:NAD+ trans-2-oxidoreductase | NADH + H+ + Trans-2-methyldec-2-enoyl-[acyl-carrier protein] → NAD+ + 2methyl-decanoyl-ACP(anteiso-C11:0ACP) | cytosol | - | RTMO12345 | -
3OMAS130: 3-oxo2methyldodecanoyl-[acyl-carrier-protein] synthase (anteiso-C13:0) | Malonyl-[acyl-carrier + H+ + 2methyl-decanoyl-ACP(anteiso-C11:0ACP) → Acyl-carrier + CO2 + 3-oxo2methyldodecanoyl-ACP | cytosol | - | RTMO12345 | -
3OMAR130: 3-oxo-methyl-acyl-[acyl-carrier-protein] reductase (anteiso-C13:0) | NADPH + H+ + 3-oxo2methyldodecanoyl-ACP → NADP+ + 3-Hydroxy-2-methyldodecanoyl-[acp] | cytosol | - | RTMO12345 | -
3HMAD130: 3-hydroxy-methylacyl-[acyl-carrier-protein] dehydratase (anteiso-C13:0) | 3-Hydroxy-2-methyldodecanoyl-[acp] → H2O + Trans-2-methyldodec-2-enoyl-[acyl-carrier protein] | cytosol | - | RTMO12345 | -
EMAR130x: 2-Methyl-Dodecanoyl-[acp]:NAD+ trans-2-oxidoreductase | NADH + H+ + Trans-2-methyldodec-2-enoyl-[acyl-carrier protein] → NAD+ + 2methyl-dodecanoyl-ACP(anteiso-C13:0ACP) | cytosol | - | RTMO12345 | -
3OMAS150: 3-oxo2methyltetradecanoyl-[acyl-carrier-protein] synthase (anteiso-C15:0) | Malonyl-[acyl-carrier + H+ + 2methyl-dodecanoyl-ACP(anteiso-C13:0ACP) → Acyl-carrier + CO2 + 3-oxo2methyltetradecanoyl-ACP | cytosol | - | RTMO12345 | -
3OMAR150: 3-oxo-methyl-acyl-[acyl-carrier-protein] reductase (anteiso-C15:0) | NADPH + H+ + 3-oxo2methyltetradecanoyl-ACP → NADP+ + 3-Hydroxy-2-methyltetradecanoyl-[acp] | cytosol | - | RTMO12345 | -
3HMAD150: 3-hydroxy-methylacyl-[acyl-carrier-protein] dehydratase (anteiso-C15:0) | 3-Hydroxy-2-methyltetradecanoyl-[acp] → H2O + Trans-2-methyltetradec-2-enoyl-[acyl-carrier protein] | cytosol | - | RTMO12345 | -
EMAR150x: 2-Methyl-Tetradecanoyl-[acp]:NAD+ trans-2-oxidoreductase | NADH + H+ + Trans-2-methyltetradec-2-enoyl-[acyl-carrier protein] → NAD+ + 2methyl-tetradecanoyl-ACP(anteiso-C15:0ACP) | cytosol | - | RTMO12345 | -
3OMAS170: 3-oxo2methylhexadecanoyl-[acyl-carrier-protein] synthase (anteiso-C17:0) | Malonyl-[acyl-carrier + H+ + 2methyl-tetradecanoyl-ACP(anteiso-C15:0ACP) → Acyl-carrier + CO2 + 3-oxo2methylhexadecanoyl-ACP | cytosol | - | RTMO12345 | -
3OMAR170: 3-oxo-methyl-acyl-[acyl-carrier-protein] reductase (anteiso-C17:0) | NADPH + H+ + 3-oxo2methylhexadecanoyl-ACP → NADP+ + 3-Hydroxy-2-methylhexadecanoyl-[acp] | cytosol | - | RTMO12345 | -
3HMAD170: 3-hydroxy-methylacyl-[acyl-carrier-protein] dehydratase (anteiso-C17:0) | 3-Hydroxy-2-methylhexadecanoyl-[acp] → H2O + Trans-2-methylhexadec-2-enoyl-[acyl-carrier protein] | cytosol | - | RTMO12345 | -
EMAR170x: 2-Methyl-Hexadecanoyl-[acp]:NAD+ trans-2-oxidoreductase | NADH + H+ + Trans-2-methylhexadec-2-enoyl-[acyl-carrier protein] → NAD+ + 2methyl-hexadecanoyl-ACP(anteiso-C17:0ACP) | cytosol | - | RTMO12345 | -
EMAR170y: 2-Methyl-Hexadecanoyl-[acp]:NADp+ trans-2-oxidoreductase | NADPH + H+ + Trans-2-methylhexadec-2-enoyl-[acyl-carrier protein] → NADP+ + 2methyl-hexadecanoyl-ACP(anteiso-C17:0ACP) | cytosol | - | RTMO12345 | -